Validated transcriptional targets of TAp63 isoforms

Organism: Homo sapiens
Source: NCI-Nature Pathway Interaction Database tap63pathway

Outcomes:
- Metastasis: negative regulators: Dicer (DICER1)
- Metastasis: negative regulators: MIR130B
- degradation: positive regulators: TAp63g (tetramer) {inactive}
- degradation: positive regulators: TAp63a (tetramer) {inactive, form 2}
- degradation: positive regulators: TAp63a (tetramer) {inactive, form 1}

Steps (the source gives no order; links and order are inferred where one step's product is used by another):

Step 1.
TAp63g (tetramer) → TAp63g (tetramer) {active, form 1}
Location: nucleus
Catalysed by: PML
Where:
  TAp63g (tetramer) = complex of 4 TAp63g (TP63)
  TAp63g (tetramer) {active, form 1} = complex of 4 TAp63g (TP63)
Evidence (PubMed): 16007146
Leads to: step 22, step 24, step 25, step 26, step 27, step 52, step 28, step 29, step 30, step 31, step 32, step 33, step 34, step 35, step 36, step 37, step 38, step 39, step 40, step 41, step 23, step 42, step 43, step 53, step 44, step 45, step 46, step 47, step 48

Step 2.
TAp63a (tetramer) → TAp63a (tetramer) {active, form 2}
Location: nucleus
Catalysed by: Cables (CABLES1)
Positive regulators: the process Ionizing Radiation
Where:
  TAp63a (tetramer) = complex of 4 TAp63a (TP63)
  TAp63a (tetramer) {active, form 2} = complex of 4 TAp63a (TP63)
Evidence (PubMed): 20559324
Leads to: step 8, step 9, step 10, step 11, step 12, step 4, step 5, step 13, step 14, step 15, step 16, step 17, step 18, step 19, step 20, step 7

Step 3.
TAp63a (tetramer) → TAp63a (tetramer) {active, form 2}
Location: nucleus
Catalysed by: PML
Evidence (PubMed): 16007146
Leads to: step 8, step 9, step 10, step 11, step 12, step 4, step 5, step 13, step 14, step 15, step 16, step 17, step 18, step 19, step 20, step 7

Step 4. Gene expression
Product: Dicer (DICER1)
Positive regulators: TAp63a (tetramer) {active, form 2} [nucleus]
Evidence (PubMed): 20962848
Leads to: Metastasis

Step 5.
TAp63a (tetramer) {active, form 2} → TAp63a (tetramer) {active, form 1}
Location: nucleus
Catalysed by: c-Abl (ABL1)
Where:
  TAp63a (tetramer) {active, form 1} = complex of 4 TAp63a (TP63) {O4'-phospho-L-tyrosine at 149}
Evidence (PubMed): 19783996
Leads to: step 6

Step 6. Gene expression
Product: BAX
Positive regulators: the process DNA damage | TAp63a (tetramer) {active, form 1} [nucleus]
Evidence (PubMed): 11932750, 19783996

Step 7. Gene expression
Product: MIR130B
Positive regulators: TAp63a (tetramer) {active, form 2} [nucleus]
Evidence (PubMed): 20962848
Leads to: Metastasis

Step 8. Gene expression
Product: PERP
Positive regulators: the process DNA damage | TAp63a (tetramer) {active, form 2} [nucleus]
Evidence (PubMed): 11932750, 15797384

Step 9. Gene expression
Product: GADD45A
Positive regulators: TAp63a (tetramer) {active, form 2} [nucleus]
Evidence (PubMed): 18037962

Step 10. Gene expression
Product: TRAF4
Positive regulators: TAp63a (tetramer) {active, form 2} [nucleus]
Evidence (PubMed): 18087216

Step 11. Gene expression
Product: ADA
Positive regulators: TAp63a (tetramer) {active, form 2} [nucleus]
Evidence (PubMed): 16410722

Step 12. Gene expression
Product: PIG3 (TP53I3)
Positive regulators: TAp63a (tetramer) {active, form 2} [nucleus]
Evidence (PubMed): 18037962

Step 13. Gene expression
Product: PTGFB (GDF15)
Positive regulators: TAp63a (tetramer) {active, form 2} [nucleus]
Evidence (PubMed): 17637746

Step 14. Gene expression
Product: PKC delta (PRKCD)
Positive regulators: TAp63a (tetramer) {active, form 2} [nucleus]
Evidence (PubMed): 16959223

Step 15. Gene expression
Product: alpha3 Integrin (ITGA3)
Positive regulators: TAp63a (tetramer) {active, form 2} [nucleus]
Evidence (PubMed): 15361520

Step 16. Gene expression
Product: FDXR
Positive regulators: TAp63a (tetramer) {active, form 2} [nucleus]
Evidence (PubMed): 18037962

Step 17. Gene expression
Product: CD95 (FAS)
Positive regulators: TAp63a (tetramer) {active, form 2} [nucleus]
Evidence (PubMed): 15944736

Step 18. Gene expression
Product: HBP1
Negative regulators: TAp63a (tetramer) {active, form 2} [nucleus]
Evidence (PubMed): 20523354

Step 19. Gene expression
Product: NOXA (PMAIP1)
Positive regulators: the process DNA damage | TAp63a (tetramer) {active, form 2} [nucleus]
Evidence (PubMed): 11932750

Step 20. Gene expression
Product: SPATA18
Positive regulators: TAp63a (tetramer) {active, form 2} [nucleus]
Evidence (PubMed): 21300779

Step 21.
TAp63g (tetramer) → TAp63g (tetramer) {active, form 1}
Location: nucleus
Catalysed by: NQO1
Evidence (PubMed): 20613985
Leads to: step 22, step 24, step 25, step 26, step 27, step 52, step 28, step 29, step 30, step 31, step 32, step 33, step 34, step 35, step 36, step 37, step 38, step 39, step 40, step 41, step 23, step 42, step 43, step 53, step 44, step 45, step 46, step 47, step 48

Step 22. Gene expression
Product: MIR130B
Positive regulators: TAp63g (tetramer) {active, form 1} [nucleus]
Evidence (PubMed): 20962848
Leads to: Metastasis

Step 23. Gene expression
Product: Dicer (DICER1)
Positive regulators: TAp63g (tetramer) {active, form 1} [nucleus]
Evidence (PubMed): 20962848
Leads to: Metastasis

Step 24. Gene expression
Product: HOGG1
Positive regulators: TAp63g (tetramer) {active, form 1} [nucleus]
Evidence (PubMed): 17399686

Step 25. Gene expression
Product: JAG1
Positive regulators: TAp63g (tetramer) {active, form 1} [nucleus]
Evidence (PubMed): 11641404

Step 26. Gene expression
Product: IKK alpha (CHUK)
Positive regulators: TAp63g (tetramer) {active, form 1} [nucleus]
Evidence (PubMed): 17093266

Step 27. Gene expression
Product: maspin (SERPINB5)
Positive regulators: TAp63g (tetramer) {active, form 1} [nucleus]
Evidence (PubMed): 15466179

Step 28. Gene expression
Product: GADD45A
Positive regulators: TAp63g (tetramer) {active, form 1} [nucleus]
Evidence (PubMed): 18037962

Step 29. Gene expression
Product: beta4 integrin (ITGB4)
Positive regulators: TAp63g (tetramer) {active, form 1} [nucleus]
Evidence (PubMed): 16715076

Step 30. Gene expression
Product: TRAF4
Positive regulators: TAp63g (tetramer) {active, form 1} [nucleus]
Evidence (PubMed): 18087216

Step 31. Gene expression
Product: IGFBP3
Positive regulators: TAp63g (tetramer) {active, form 1} [nucleus]
Evidence (PubMed): 18087216, 15781645

Step 32. Gene expression
Product: FLOT2
Positive regulators: the process DNA damage | TAp63g (tetramer) {active, form 1} [nucleus]
Evidence (PubMed): 18296650

Step 33. Gene expression
Product: alpha3 Integrin (ITGA3)
Positive regulators: TAp63g (tetramer) {active, form 1} [nucleus]
Evidence (PubMed): 15361520

Step 34. Gene expression
Product: AP2-gamma (TFAP2C)
Positive regulators: TAp63g (tetramer) {active, form 1} [nucleus]
Evidence (PubMed): 16324689

Step 35. Gene expression
Product: EVPL
Positive regulators: TAp63g (tetramer) {active, form 1} [nucleus]
Evidence (PubMed): 15988020

Step 36. Gene expression
Product: PERP
Positive regulators: TAp63g (tetramer) {active, form 1} [nucleus]
Evidence (PubMed): 15797384

Step 37. Gene expression
Product: SMARCD3
Positive regulators: TAp63g (tetramer) {active, form 1} [nucleus]
Evidence (PubMed): 15988020

Step 38. Gene expression
Product: retSDR1 (DHRS3)
Positive regulators: the process DNA damage | TAp63g (tetramer) {active, form 1} [nucleus]
Evidence (PubMed): 20543567

Step 39. Gene expression
Product: PIG3 (TP53I3)
Positive regulators: TAp63g (tetramer) {active, form 1} [nucleus]
Evidence (PubMed): 18037962

Step 40. Gene expression
Product: ISG20L1 (AEN)
Positive regulators: TAp63g (tetramer) {active, form 1} [nucleus]
Negative regulators: dNp63a (tetramer) {active} [nucleus]
Where:
  dNp63a (tetramer) {active} = complex of 4 dNp63a (TP63)
Evidence (PubMed): 20429933

Step 41. Gene expression
Product: EGR2
Positive regulators: TAp63g (tetramer) {active, form 1} [nucleus]
Evidence (PubMed): 21042708

Step 42. Gene expression
Product: CLCA2
Positive regulators: TAp63g (tetramer) {active, form 1} [nucleus]
Evidence (PubMed): 15982302

Step 43. Gene expression
Product: FDXR
Positive regulators: TAp63g (tetramer) {active, form 1} [nucleus]
Evidence (PubMed): 18037962

Step 44. Gene expression
Product: YWHAQ
Positive regulators: TAp63g (tetramer) {active, form 1} [nucleus]
Evidence (PubMed): 17050669

Step 45. Gene expression
Product: S100A2
Positive regulators: the process DNA damage | TAp63g (tetramer) {active, form 1} [nucleus]
Evidence (PubMed): 18388131

Step 46. Gene expression
Product: MFGE8
Positive regulators: TAp63g (tetramer) {active, form 1} [nucleus]
Evidence (PubMed): 17637751

Step 47. Gene expression
Product: GPX2
Positive regulators: TAp63g (tetramer) {active, form 1} [nucleus]
Evidence (PubMed): 16446369

Step 48. Gene expression
Product: BPAG1e (DST)
Positive regulators: TAp63g (tetramer) {active, form 1} [nucleus]
Evidence (PubMed): 15982302

Step 49.
TAp63a (tetramer) → TAp63a (tetramer) {inactive, form 1}
Location: nucleus
Catalysed by: ITCH
Where:
  TAp63a (tetramer) {inactive, form 1} = complex of 4 TAp63a (TP63) {ubiquitination}
Evidence (PubMed): 16908849
Leads to: degradation

Step 50.
TAp63a (tetramer) → TAp63a (tetramer) {inactive, form 1}
Location: nucleus
Catalysed by: WWP1
Evidence (PubMed): 18806757
Leads to: degradation

Step 51. Complex assembly
TAp63g (tetramer) [nucleus] + p14ARF (CDKN2A) → TAp63g (tetramer)/p14ARF {inactive} [nucleus]
Where:
  TAp63g (tetramer)/p14ARF {inactive} = complex of p14ARF (CDKN2A), 4 TAp63g (TP63)
Evidence (PubMed): 15367673
Leads to: step 52, step 59, step 56, step 53

Step 52. Gene expression
Product: SHH
Positive regulators: TAp63g (tetramer) {active, form 1} [nucleus]
Negative regulators: TAp63g (tetramer)/p14ARF {inactive} [nucleus]
Evidence (PubMed): 17050669

Step 53. Gene expression
Product: VDR
Positive regulators: TAp63g (tetramer) {active, form 1} [nucleus]
Negative regulators: TAp63g (tetramer)/p14ARF {inactive} [nucleus]
Evidence (PubMed): 16462763

Step 54. Gene expression
Product: MIR130B
Positive regulators: TAp63b (tetramer) {active, form 2} [nucleus]
Where:
  TAp63b (tetramer) {active, form 2} = complex of 4 TAp63b (TP63)
Evidence (PubMed): 20962848
Leads to: Metastasis

Step 55.
TAp63g (tetramer) → TAp63g (tetramer) {active, form 3}
Location: nucleus
Catalysed by: beta TrCP1 (BTRC)
Where:
  TAp63g (tetramer) {active, form 3} = complex of 4 TAp63g (TP63) {ubiquitination}
Evidence (PubMed): 17965458
Leads to: step 56

Step 56. Gene expression
Product: p21CIP1 (CDKN1A)
Positive regulators: TAp63g (tetramer) {active, form 3} [nucleus]
Negative regulators: TAp63g (tetramer)/p14ARF {inactive} [nucleus]
Evidence (PubMed): 17965458, 19898465

Step 57. Complex assembly
TAp63g (tetramer) + p300 (EP300) → TAp63g (tetramer)/p300 {active}
Location: nucleus
Where:
  TAp63g (tetramer)/p300 {active} = complex of p300 (EP300), 4 TAp63g (TP63) {acetylated residue}
Evidence (PubMed): 15965232
Leads to: step 58, step 59

Step 58. Gene expression
Product: p21CIP1 (CDKN1A)
Positive regulators: TAp63g (tetramer)/p300 {active} [nucleus]
Negative regulators: the process G2/M transition of mitotic cell cycle | TAp63g (tetramer)/NIR [nucleus]
Where:
  TAp63g (tetramer)/NIR = complex of NIR (NOC2L), 4 TAp63g (TP63) {acetylated residue}
Evidence (PubMed): 20123734, 15965232, 19898465, 21335238

Step 59. Gene expression
Product: p21CIP1 (CDKN1A)
Positive regulators: TAp63g (tetramer)/p300 {active} [nucleus]
Negative regulators: TAp63g (tetramer)/p14ARF {inactive} [nucleus]
Evidence (PubMed): 15965232, 19898465, 21335238, 16462763

Step 60.
TAp63b (tetramer) {active, form 2} → TAp63b (tetramer) {active, form 1}
Location: nucleus
Catalysed by: c-Abl (ABL1)
Where:
  TAp63b (tetramer) {active, form 1} = complex of 4 TAp63b (TP63) {O4'-phospho-L-tyrosine at 149, O4'-phospho-L-tyrosine at 171}
Evidence (PubMed): 19783996
Leads to: step 61, step 62

Step 61. Gene expression
Product: NOXA (PMAIP1)
Positive regulators: TAp63b (tetramer) {active, form 1} [nucleus]
Evidence (PubMed): 11932750, 19783996

Step 62. Gene expression
Product: PUMA (BBC3)
Positive regulators: TAp63b (tetramer) {active, form 1} [nucleus]
Evidence (PubMed): 19783996

Step 63. Gene expression
Product: Dicer (DICER1)
Positive regulators: TAp63b (tetramer) {active, form 2} [nucleus]
Evidence (PubMed): 20962848
Leads to: Metastasis

Step 64. Complex assembly
2 TAp63a (dimer) {inactive} → TAp63a (tetramer) {active, form 3}
Location: nucleus
Positive regulators: the process Oocyte | the process Gamma Radiation
Where:
  TAp63a (dimer) {inactive} = complex of 2 TAp63a (TP63)
  TAp63a (tetramer) {active, form 3} = complex of 4 TAp63a (TP63) {phosphorylated residue}
Evidence (PubMed): 21335238
Leads to: step 65

Step 65. Gene expression
Product: p21CIP1 (CDKN1A)
Positive regulators: TAp63a (tetramer) {active, form 3} [nucleus]
Evidence (PubMed): 19898465, 9774969, 21335238

Step 66. Complex assembly
TAp63g (tetramer) + SSRP1 → TAp63g (tetramer)/SSRP1 {active}
Location: nucleus
Where:
  TAp63g (tetramer)/SSRP1 {active} = complex of SSRP1, 4 TAp63g (TP63)
Evidence (PubMed): 12374749
Leads to: step 67, step 68

Step 67. Gene expression
Product: MDM2
Positive regulators: TAp63g (tetramer)/SSRP1 {active} [nucleus]
Evidence (PubMed): 12374749

Step 68. Gene expression
Product: p21CIP1 (CDKN1A)
Positive regulators: TAp63g (tetramer)/SSRP1 {active} [nucleus]
Evidence (PubMed): 12374749, 19898465, 21335238

Step 69.
TAp63g (tetramer) → TAp63g (tetramer) {inactive}
Location: nucleus
Where:
  TAp63g (tetramer) {inactive} = complex of 4 TAp63g (TP63) {ubiquitination}
Evidence (PubMed): 18411264
Leads to: degradation

Step 70.
TAp63a (tetramer) → TAp63a (tetramer) {inactive, form 2}
Location: nucleus
Catalysed by: PLK1
Where:
  TAp63a (tetramer) {inactive, form 2} = complex of 4 TAp63a (TP63) {O-phospho-L-serine at 52}
Evidence (PubMed): 19668228
Leads to: degradation

Step 71. Complex assembly
TAp63a (tetramer) [nucleus] + p14ARF (CDKN2A) → TAp63a (tetramer)/p14ARF {inactive} [nucleus]
Where:
  TAp63a (tetramer)/p14ARF {inactive} = complex of p14ARF (CDKN2A), 4 TAp63a (TP63)
Evidence (PubMed): 15367673

Step 72. Complex assembly
TAp63b (tetramer) {active, form 2} [nucleus] + p14ARF (CDKN2A) → TAp63b (tetramer)/p14ARF {inactive} [nucleus]
Where:
  TAp63b (tetramer)/p14ARF {inactive} = complex of p14ARF (CDKN2A), 4 TAp63b (TP63)
Evidence (PubMed): 15367673

Step 73. Gene expression
Product: MDM2
Positive regulators: TAp63b (tetramer) {active, form 2} [nucleus]
Evidence (PubMed): 18037962

Step 74. Gene expression
Product: PIG3 (TP53I3)
Positive regulators: TAp63b (tetramer) {active, form 2} [nucleus]
Evidence (PubMed): 18037962

Step 75.
TAp63g (tetramer) → TAp63g (tetramer) {active, form 2}
Location: nucleus
Catalysed by: IKK beta (IKBKB)
Where:
  TAp63g (tetramer) {active, form 2} = complex of 4 TAp63g (TP63) {phosphorylated residue}
Evidence (PubMed): 18411264

Step 76. Gene expression
Product: BPAG1e (DST)
Positive regulators: TAp63b (tetramer) {active, form 2} [nucleus]
Evidence (PubMed): 15982302

Step 77. Gene expression
Product: TRAF4
Positive regulators: TAp63b (tetramer) {active, form 2} [nucleus]
Evidence (PubMed): 18087216

Step 78. Complex assembly
TAp63g (tetramer) [nucleus] + SP1 → TAp63g (tetramer)/SP1 {inactive} [nucleus]
Where:
  TAp63g (tetramer)/SP1 {inactive} = complex of 4 TAp63g (TP63), SP1
Evidence (PubMed): 11546792

Step 79. Gene expression
Product: p21CIP1 (CDKN1A)
Positive regulators: TAp63b (tetramer) {active, form 2} [nucleus]
Evidence (PubMed): 19898465, 18037962

Step 80. Gene expression
Product: CLCA2
Positive regulators: TAp63b (tetramer) {active, form 2} [nucleus]
Evidence (PubMed): 15982302

Step 81. Gene expression
Product: FDXR
Positive regulators: TAp63b (tetramer) {active, form 2} [nucleus]
Evidence (PubMed): 18037962

Step 82. Gene expression
Product: GADD45A
Positive regulators: TAp63b (tetramer) {active, form 2} [nucleus]
Evidence (PubMed): 18037962

Genes (54): ABL1, ADA, AEN, BAX, BBC3, BTRC, CABLES1, CDKN1A, CDKN2A, CHUK, CLCA2, DHRS3, DICER1, DST, EGR2, EP300, EVPL, FAS, FDXR, FLOT2, GADD45A, GDF15, GPX2, HBP1, IGFBP3, IKBKB, ITCH, ITGA3, ITGB4, JAG1, MDM2, MFGE8, NOC2L, NQO1, OGG1, PERP, PLK1, PMAIP1, PML, PRKCD, S100A2, SERPINB5, SHH, SMARCD3, SP1, SPATA18, SSRP1, TFAP2C, TP53I3, TP63, TRAF4, VDR, WWP1, YWHAQ